Pathway: NAD(+) biosynthesis
Organism: Brucella melitensis biotype 1 (strain ATCC 23456 / CCUG 17765 / NCTC 10094 / 16M)

Class: Cofactor biosynthesis

Sub-pathway: nicotinate D-ribonucleotide from nicotinate
Step 1 of 1: Nicotinate phosphoribosyltransferase, gene pncB (BMEI1836), UniProt Q8YEP2, EC 6.3.4.21
  5-phospho-alpha-D-ribose 1-diphosphate + nicotinate + ATP + H2O = nicotinate beta-D-ribonucleotide + ADP + phosphate + diphosphate [RHEA:36163]
  Function: Catalyzes the synthesis of beta-nicotinate D-ribonucleotide from nicotinate and 5-phospho-D-ribose 1-phosphate at the expense of ATP.
  Evidence for the pathway: by sequence model

Sub-pathway: deamido-NAD(+) from nicotinate D-ribonucleotide
Step 1 of 1: Probable nicotinate-nucleotide adenylyltransferase, gene nadD (BMEI0209), UniProt Q8YJ77, EC 2.7.7.18
  nicotinate beta-D-ribonucleotide + ATP + H(+) = deamido-NAD(+) + diphosphate [RHEA:22860]
  Function: Catalyzes the reversible adenylation of nicotinate mononucleotide (NaMN) to nicotinic acid adenine dinucleotide (NaAD).
  Evidence for the pathway: by sequence model
